Glycosaminoglycans (cpd27189) in ModelSEED biochemistry

formula C15H21NO14R2S, charge -2; SMILES *C[C@@H]1O[C@H](COS(=O)(=O)[O-])[C@H](O)[C@H](O[C@@H]2O[C@H](C(=O)[O-])C(O)C(O*)C2O)C1NC(C)=O

Synonyms: a glycosaminoglycan; a mucopolysaccharide

MetaCyc Glycosaminoglycans

Consumed in:
- UDP-galactose + Glycosaminoglycans <=> UDP + H+ + D-Galactosylglycosaminoglycans (rxn17613, EC 2.4.1.74)
- Glycosaminoglycans + UDP-D-galactopyranose <=> UDP + H+ + D-Galactosylglycosaminoglycans (rxn46195, EC 2.4.1.74)